A KEGG ortholog group

Pathways:
* Homologous recombination (map03440)

Functional classification:
* KEGG Orthology (KO) > Brite Hierarchies > Protein families: genetic information processing > Ubiquitin system
* KEGG Orthology (KO) > Brite Hierarchies > Protein families: genetic information processing > Chromosome and associated proteins
* KEGG Orthology (KO) > Brite Hierarchies > Protein families: genetic information processing > DNA repair and recombination proteins
* Ubiquitin system > Ubiquitin ligases (E3) > Multi subunit type E3 > BRCC complex
* Ubiquitin system > Deubiquitinating enzyme (DUB) > Ubiquitin-specific proteases (UBPs) > BRISC complex
* Chromosome and associated proteins > Eukaryotic type > Centrosome formation proteins > Microtubules and associated factors > BRISC complex
* DNA repair and recombination proteins > Eukaryotic type > DSBR (double strand breaks repair) > HR (homologous recombination) > BRCA1-A complex

This ortholog is BRCA1-A complex subunit BRE.
KEGG ortholog K12173
Symbol: BRE, BRCC45

Genes in model organisms:
* Homo sapiens (human): BABAM2
* Mus musculus (house mouse): Babam2
* Arabidopsis thaliana (thale cress): AT5G42470
* Rattus norvegicus (rat): Babam2
* Danio rerio (zebrafish): babam2
* Oryza sativa japonica (Japanese rice): 4342073

References:
* Dong Y et al. Regulation of BRCC, a holoenzyme complex containing BRCA1 and BRCA2, by a signalosome-like subunit and its role in DNA repair. Mol Cell 12:1087-99 (2003) doi:10.1016/S1097-2765(03)00424-6
* Li Q et al. A death receptor-associated anti-apoptotic protein, BRE, inhibits mitochondrial apoptotic pathway. J Biol Chem 279:52106-16 (2004) doi:10.1074/jbc.M408678200
